CLINT1: pathway-derived functional interactions
Reactome functional interaction network. Organism: Homo sapiens.

CLINT1 is functionally linked, without direction, to [same complex, shared input] FTH1, FTL, PUM1, SH3D19.